Pathway: phosphatidylethanolamine biosynthesis
Organism: Escherichia coli O157:H7

Class: Phospholipid metabolism

Sub-pathway: phosphatidylethanolamine from CDP-diacylglycerol
Step 2 of 2: Phosphatidylserine decarboxylase proenzyme, gene psd (Z5766), UniProt P0A8K3, EC 4.1.1.65
  a 1,2-diacyl-sn-glycero-3-phospho-L-serine + H(+) = a 1,2-diacyl-sn-glycero-3-phosphoethanolamine + CO2 [RHEA:20828]
  Cofactors: pyruvate
  Location: Cell membrane; Peripheral membrane protein
  Evidence for the pathway: by sequence model
